Enzyme class EC 1.20.2.-: Oxidoreductases > Acting on phosphorus or arsenic in donors > With a cytochrome as acceptor

Members:

- EC 1.20.2.1: arsenate reductase (cytochrome c). arsenite + 2 Fe(III)-[cytochrome c] + H2O = arsenate + 2 Fe(II)-[cytochrome c] + 3 H(+)
